MNXR154892: BIOMASS UnmeasuredSOLUTES

Reaction: 1gUnmeasuredSolutes + 75.37323 phosphate = BIOMASS + 0.000223 (6R)-10-formyltetrahydrofolate + 2.5e-05 [2Fe-2S](2+) + 0.000223 Fe(II)-heme o + 0.03327 putrescine + 0.004952 Ca(2+) + 0.000223 (6S)-5-methyl-5,6,7,8-tetrahydrofolate + 0.006388 Fe(2+) + 0.007428 Fe(3+) + 3e-06 Lipoate (protein bound) + 0.000658 Mn(2+) + 0.000223 heme b + 0.000223 thiamine diphosphate + 0.000223 riboflavin + 1.9895 Na(+) + 2e-06 biotin + 0.000223 chorismate + 0.004126 sulfate + 0.008253 Mg(2+) + 7e-06 molybdate + 0.000324 Zn(2+) + 0.012379 NH4(+) + 0.000223 thiamine + 0.000674 Cu(2+) + 0.000307 Ni(2+) + 0.000248 [4Fe-4S](2+) cluster + 0.004952 chloride + 2.4e-05 Co(2+) + 0.18569 K(+) + 70.028756 H2O
Not balanced or not checked.

The same reaction in each source database:
- BiGG BIOMASS_UnmeasuredSOLUTES (BIOMASS UnmeasuredSOLUTES): 75.37723 H+ + 75.37323 Phosphate + 1gUnmeasuredSolutes = BIOMASS + 0.000223 10-Formyltetrahydrofolate + 2.5e-05 [2Fe-2S] iron-sulfur cluster + 0.000248 [4Fe-4S] iron-sulfur cluster + 0.000223 5-Methyltetrahydrofolate + 2e-06 Biotin + 0.004952 Calcium + 0.000223 Chorismate + 0.004952 Chloride + 2.4e-05 Co2+ + 0.000674 Copper + 0.006388 Fe2+ mitochondria + 0.007428 Iron (Fe3+) + 70.028756 H2O H2O + 0.000223 Heme O C49H56FeN4O5 + 0.18569 Potassium + 3e-06 Lipoate (protein bound) + 0.008253 Magnesium + 0.000658 Manganese + 7e-06 Molybdate + 1.9895 Sodium + 0.012379 Ammonium + 0.000307 Nickel + 0.000223 Protoheme C34H30FeN4O4 + 0.03327 Putrescine + 0.000223 Riboflavin C17H20N4O6 + 0.004126 Sulfate + 0.000223 Thiamin + 0.000223 Thiamine diphosphate + 0.000324 Zinc
